Curated chemical-gene interactions, Comparative Toxicogenomics Database
Organism: Oryctolagus cuniculus

Interactions in context:
- UGT1A7 protein results in increased glucuronidation of the compound (PMID 9264550)

Compound: 4-isopropylphenol (MeSH C028690)
